Possible Homo sapiens genes, matched automatically to the figure's text: TRPA1, AR, CAT

Caption: Schematic of Ca2+signaling pathway activated by alkaline stimuli to dentin surface and PLC-coupled receptor activation in odontoblasts. Odontoblasts express PLC-coupled P2Y and muscarinic-cholinergic receptors. P2Y receptors are activated by endogenous ATP/ADP released from odontoblasts in the dental pulp in response to cellular deformation or cellular damage following dentin stimuli. Muscarinic-cholinergic receptors are activated by agonist released from intradental parasympathetic neurons. Activation of these receptors induces depletion of Ca2+ stores by intracellular Ca2+ release from intracellular Ca2+ stores via ryanodine and/or IP3 receptors, resulting in increased [Ca2+]i. Ca2+ store depletion then activates store-operated Ca2+ entry (SOCE) via CRAC channels in odontoblasts. Direct alkaline stimuli via dentinal tubules to odontoblasts modulate CRAC channel activation and enhance Ca2+ influx via CRAC channels. The alkaline stimuli also activate TRPA1 channels in odontoblasts and evoke Ca2+ influx via TRPA1 channels. Additionally, alkaline stimuli activate alkali sensitive-metabotropic receptors, inducing Ca2+ release from intracellular Ca2+ stores via ryanodine and/or IP3 receptors. This Ca2+ release may, in turn, induce store depletion and SOCE via CRAC channels in odontoblasts. These high-pH-sensitive Ca2+signaling pathways may play important roles in tertiary dentin formation by odontoblasts, following application of alkali stimuli, such as high-pH dental materials, on the dentin surface.
Paper: High pH-Sensitive Store-Operated Ca2+ Entry Mediated by Ca2+ Release-Activated Ca2+ Channels in Rat Odontoblasts. Maki Kimura, et al. Front Physiol. 2018;9:443. PMC5938338, F7
Pathway figure: Schematic of Ca2+signaling pathway activated by alkaline stimuli to dentin surface and PLC-coupled receptor activation in odontoblasts
